RLIM (ring finger protein, LIM domain interacting)
Signalling relations curated in SPIKE. Organism: Homo sapiens.

Interacts with: LHX3 [PMID 10431247]; LDB2 [PMID 11882901]; UBE2L6 (Y2H) [PMID 19549727]; LMO2 (IP) [PMID 11882901, 16189514]; LDB1 [PMID 11882901]; UBE2D4 (Y2H) [PMID 19549727]; UBE2D1 (Y2H) [PMID 19549727]; UBE2D3 (Y2H) [PMID 19549727]; UBE2D2 (Y2H) [PMID 19549727]; UBE2E1 (Y2H) [PMID 19549727]